Cops7a: innate immunity interactions
Curated in InnateDB. Organism: Mus musculus.

- CUL1 interacts with Cops7a (physical association). affinity chromatography technology, fibroblast, embryonic fibroblast cell line, PMID 11337588